Organism: Homo sapiens

Regulation collected from pathway and interaction resources:
- STAT1 (Signal transducer and activator of transcription 1-alpha/beta) induces transcription of [this gene product] [ExTRI, NTNU.Curated, PAZAR, RegNetwork, TRED, DoRothEA confidence A; PMID 12198138, 21530491]
- CTNNB1 (Catenin beta-1) represses transcription of [this gene product] [TFactS; PMID 15979100]
- FOXP3 (Forkhead box protein P3) regulates transcription of [this gene product] [HTRIdb; PMID 20554955]
- TSHZ3 (Teashirt homolog 3) represses transcription of [this gene product] [SIGNOR; PMID 19343227]
- Binding partners, no direction known: [this gene product] [HINT, HPRD; PMID 32109412, 37993712, 37993714, 10872455]; IL18 [HINT, HPRD, InnateDB; PMID 12096920, 15326478, 37993712, 37993714, 9121587]

Intercellular roles and location: extracellular, intracellular, receptor, secreted

Target: CASP4
Identifier: P49662
Protein name: Caspase-4